# Cohesin complex, incomplete (Sycp2, Ss18I1)

Organism: Mus musculus
Source: CORUM
Purification: anti bait coimmunoprecipitation
Reference: PMID 15870106

Cohesin-complex proteins ensurethat sister chomatids remain pairedduring meiosis.

Subunits (2):
- Ss18l1 (SS18, nBAF chromatin remodeling complex subunit like 1): Calcium-responsive transactivator
- Sycp2 (synaptonemal complex protein 2): Synaptonemal complex protein 2

Synonyms: Cohesin complex, incomplete (Sycp2, Crest)
Functions: M phase; mitotic nuclear division; chromosome segregation; DNA binding; chromosome organization; chromosome
